Organism: Homo sapiens

Steps in order:

1. Cipro HCl dissolves
At low pH less than 5.0, as is typical for the upper GI tract, ciprofloxacin HCl dissolves, with the Cipro(1+) ion the preferred species at that pH. The upper GI tract also appears to be the main absorption site (Harder et al, 1990; reviewed by Olivera et al, 2010).
Inputs: Cipro HCl
Outputs: Cipro(1+) + Cl-
Location: extracellular region
Where:
  Cipro HCl = ciprofloxacin [Guide to Pharmacology:10902]
  Cipro(1+) = ciprofloxacin(1+)
References, PMID: 20602455, 2390430
Followed by: step 3, step 2

2. Cipro is imported by organic cation transporters
Cipro(1+) ion is taken up in the upper GI tract (Harder et al, 1990; reviewed by Olivera et al, 2010). Due to its charge and its size it is unlikely that translocation of Cipro(1+) into cells happens via diffusion through the membrane or through ion channels. Candidates for transport proteins include the organic cation transporters SLC47A1, SLC47A2, SLC22A1, SLC22A2, and SLC22A3 although they are not abundantly expressed in stomach. Interaction of fluoroquinolones with each of these proteins and inhibition has been shown, with different models emerging for transport in enterocytes, hepatocytes, and renal proximal tubule cells. However, as the measured interactions were too weak to have clinical relevance, more studies are needed to get the complete picture (Mulgaonkar et al, 2013).
In the cytosol Cipro(1+) releases a proton, turning into the Cipro zwitterion, the preferred species at physiologic pH.
Inputs: Cipro(1+) [extracellular region]
Outputs: Cipro [cytosol] + H+ [cytosol]
Where:
  Cipro = ciprofloxacin zwitterion
References, PMID: 20602455, 23545524, 2390430
Followed by: step 4

3. SLCO1A2 transports Cipro(1+) into the cytosol
Transport protein SLCO1A2 (organic anion transporting polypeptide 1A2, OATP1A2, OATP-A) is localized at the apical membrane of human small intestinal epithelial cells (Su et al, 2004). Inhibition studies in a Caco-2 cell line subclone suggest that Cipro(1+) is at least partly imported by SLCO1A2 from the GI lumen (Maeda et al, 2007; reviewed in Tamai, 2011).
Inputs: Cipro(1+) [extracellular region]
Outputs: Cipro [cytosol] + H+ [cytosol]
Enzyme or catalyst: SLCO1A2 [apical plasma membrane], transmembrane transporter activity
References, PMID: 17274666, 15832500, 21824501
Followed by: step 4

4. Basolateral transport of Cipro to extracellular space
Basolateral efflux of Cipro zwitterion is a process that needs to be helped by membrane transport proteins, as diffusion of the polar molecule through the plasma membrane is unlikely. When cytosolic concentrations are high Cipro zwitterion is transported by an unknown protein through the basolateral membrane. Membrane transporters of the major facilitator type act in response to chemiosmotic gradients. The facilitator SLCO2B1 (OATP2B1) is localized in basolateral membranes of jejunum epithelial cells and is a possible candidate for catalyzing the basolateral efflux of Cipro from epithelial cells (Keiser et al, 2017; Chen et al, 2020).
Inputs: Cipro [cytosol]
Outputs: Cipro [extracellular region]
References, PMID: 28408210, 32114507
Followed by: step 15, step 13, step 5, step 7, step 17

5. ALB binds Cipro
Distribution and free concentration of various drugs can be significantly altered as a result of their binding to serum albumin (ALB). About 20 per cent of plasma ciprofloxacin (Cipro) is bound to protein (Joos et al, 1985; reviewed by Wolfson & Hooper, 1991). Cipro binds to ALB in a pH dependent manner. Slight pH variations in different extracellular environments may affect Cipro-ALB interaction (Ahmad et al, 2006; Anand et al, 2012; Varshney et al, 2014). As shown in experiments with bovine albumin, ALB undergoes significant changes in its secondary structure during the interaction (Paul et al, 2017; Ipte et al, 2019).
Inputs: ALB + Cipro
Outputs: Cipro:ALB
Location: extracellular region
Where:
  Cipro:ALB = complex of ALB, Cipro
References, PMID: 24913236, 31323489, 3158274, 1864287, 22354288, 28505497, 16602760
Followed by: step 6

6. Cipro:ALB dissociates
Distribution and free concentration of various drugs can be significantly altered as a result of their binding to serum albumin (ALB). Cipro binds to ALB in a pH dependent manner. Slight pH variations in different extracellular environments may affect the dissociation of the Cipro:ALB complex (Ahmad et al, 2006; Anand et al, 2012; Varshney et al, 2014).
Inputs: Cipro:ALB
Outputs: ALB + Cipro
Location: extracellular region
References, PMID: 24913236, 22354288, 16602760
Followed by: step 15, step 13, step 7, step 17

7. SLC22A1 transports Cipro into hepatic cell
Facilitated transport of Cipro through the basolateral parts of the hepatocyte membrane is the most probable mechanism by which Cipro enters hepatic cells (reviewed by Jetter & Kullak-Ublick, 2019). Transport of drugs by solute carrier family 22 member 1 (SLC22A1, OCT1), highly expressed in liver, is inhibited by most fluoroquinolones including Cipro (Mulgaonkar et al, 2013). Direct binding of Cipro to SLC22A1 or its role as substrate has not been shown, however.
Inputs: Cipro [extracellular region]
Outputs: Cipro [cytosol]
Enzyme or catalyst: SLC22A1 [basolateral plasma membrane], transmembrane transporter activity
References, PMID: 23545524, 31004787, 19004926
Followed by: step 10, step 8, step 12

8. Cipro is sulfonated to sulfo-Cipro
Sulfociprofloxacin (sulfo-Cipro) appears as major metabolite of ciprofloxacin (Cipro) in faeces. The responsible enzymes are probably hepatic sulfotransferases (SULT) which act on the intermediate N4-hydroxyciprofloxacin, which itself is a probable biotransformation product of Cipro, catalyzed by a hepatic cytochrome P450 (reviewed by Bolledulla et al, 2014 and Sörgel, 1989; human sulfotransferases are reviewed in Gamage et al, 2006).
Inputs: 2 Cipro + O2 + 2 PAPS
Outputs: 2 sulfo-Cipro + 2 PAP
Location: cytosol
Where:
  PAPS = 3'-phosphonato-5'-adenylyl sulfate(4-)
  sulfo-Cipro = sulfociprofloxacin
  PAP = adenosine 3',5'-bismonophosphate(4-)
References, PMID: 2549606, 24909234, 16322073
Followed by: step 9

9. Apical excretion of sulfo-Cipro
Sulfociprofloxacin (sulfo-Cipro) is excreted by hepatic cells via bile into the GI lumen (reviewed by Sörgel, 1989). This means it is transported through the apical membrane of hepatocytes. The responsible transport protein is unknown. Broad substrate specificity ATP-binding cassette transporter, ABCG2, is localized in the apical membrane of hepatic cells (Matsushima et al, 2005). It is possible that ABCG2 transports sulfo-Cipro out of the cell.
Inputs: sulfo-Cipro [cytosol]
Outputs: sulfo-Cipro [extracellular region]
References, PMID: 15901800, 2549606

10. Cipro is oxidized to oxo-Cipro
Oxo-Cipro (oxociprofloxacin, M3) is a major metabolite of Cipro (ciprofloxacine) from which it is formed by several phase I biotransformations in hepatic cells (Joos et al, 1985; reviewed by Campoli-Richards et al, 1988; Sörgel, 1989; Sörgel & Kinzig, 1993). The steps probably involve oxidation to the intermediate hydroxyciprofloxacin, reactions catalyzed by cytochrome P450 enzymes and monoaminooxidases, followed by dehydrogenation catalyzed by either cytochrome P450 enzymes or aldehyde oxidases, yielding the lactam (reviewed by Bolleddula et al, 2014; Vickers & Polsky, 2000; reviewed by Lynch & Price, 2007). Cipro inhibits Cytochrome P450 1A2 (CYP1A2) (Batty et al, 1995; Granfors et al, 2004) but its role as a CYP1A2 ligand has not been shown.
Inputs: Cipro + O2
Outputs: oxo-Cipro + H2O
Location: cytosol
Where:
  oxo-Cipro = 3-oxociprofloxacin
References, PMID: 17708140, 3292209, 11465044, 2549606, 24909234, 8383921, 3158274, 15592331, 7619673
Followed by: step 11

11. Basolateral excretion of oxo-Cipro
Oxociprofloxacin (oxo-Cipro), as the major ciprofloxacin metabolite in urine, is transported by an unknown active transporter from the cytosol of primary hepatocytes back to extracellular space of the blood vessels (reviewed by Sörgel, 1989). There are two active transporters highly expressed in the basolateral membranes of hepatocytes: ATP-binding cassette sub-family C members 3 and 4 (ABCC3, ABCC4) (reviewed by Jetter & Kullack-Ublick, 2019). It is possible that ABCC3 and/or ABCC4 are responsible for excretion of oxo-Cipro into blood plasma.
Inputs: oxo-Cipro [cytosol]
Outputs: oxo-Cipro [extracellular region]
References, PMID: 2549606, 31004787

12. ABCG2 transports Cipro from hepatic cell to extracellular space
Concentration of ciprofloxacin (Cipro) in bile is greater than in hepatic cells. ABCG2 is localized in the apical membrane of hepatic cells (Matsushima et al, 2005). ABCG2 transports Cipro to extracellular space which, in this reaction, is the bile duct lumen (Ando et al, 2007; reviewed by Alvarez et al, 2008).
Inputs: Cipro [cytosol] + H2O [cytosol] + ATP [cytosol]
Outputs: ADP [cytosol] + PI [cytosol] + Cipro [extracellular region]
Enzyme or catalyst: ABCG2 tetramer [apical plasma membrane], ATPase-coupled transmembrane transporter activity (EC 7.2.2)
Where:
  PI = 1-phosphatidyl-1D-myo-inositol(1-)
  ABCG2 tetramer = complex of 4 HC-ABCG2
  HC-ABCG2: with L-cystine (cross-link) at 603
References, PMID: 15901800, 18200507, 17639028

13. Basolateral transport of Cipro into intestinal cell
Non-renal clearance of ciprofloxacin is mainly due to active transintestinal secretion as well as liver metabolism (Bayer, 2021). When serum concentrations are high, Cipro zwitterion is transported by an unknown protein from serum through the basolateral membrane into gut epithelial cells. Membrane transporters of the major facilitator type act in response to chemiosmotic gradients. The facilitator SLCO2B1 (OATP2B1) is localized in basolateral membranes of jejunum epithelial cells and is a possible candidate for catalyzing the influx of Cipro from serum extracellular space (Keiser et al, 2017; Chen et al, 2020).
Inputs: Cipro [extracellular region]
Outputs: Cipro [cytosol]
References, PMID: 28408210, 32114507
Followed by: step 14

14. ABCG2 transports Cipro from intestinal cell to extracellular space
Inhibition studies with Caco-2 cells show there may be a number of transport proteins involved in the transport of ciprofloxacin (Cipro) through GI cells (Cavet et al, 1997). Secretion of Cipro into the GI lumen involves two distinct transport steps: at the basolateral cell membrane, Cipro is accumulated within the cytosol, with secretion then occurring across the apical membrane (Lowes & Simmons, 2002; Xia et al, 2005; Haslam et al, 2011; reviewed by Alvarez et al, 2008). The importance of this process relative to the main excretion pathways (renal and biliary) is unclear, however.
Inputs: Cipro [cytosol] + H2O [cytosol] + ATP [cytosol]
Outputs: ADP [cytosol] + PI [cytosol] + Cipro [extracellular region]
Enzyme or catalyst: ABCG2 tetramer [apical plasma membrane], ATPase-coupled transmembrane transporter activity (EC 7.2.2)
References, PMID: 21930826, 9283689, 18200507, 15716365, 11877335

15. SLC22A1 transports Cipro into renal cell
Because of its high renal clearance, ciprofloxacin (Cipro) is probably not reabsorbed by renal tubular cells. In addition to glomerular secretion, Cipro is also secreted contraluminally by tubular cells (reviewed by Sörgel & Kinzig, 1993). The first step of contraluminal tubular secretion consists of facilitated transport of Cipro by SLC22A1 (OCT1) through the basolateral parts of the membrane (Mulgaonkar et al, 2013). In rat, facilitated basolateral transport by Slc47a1 (rMATE1) has been shown (Ohta et al, 2009).
Inputs: Cipro [extracellular region]
Outputs: Cipro [cytosol]
Enzyme or catalyst: SLC22A1 [basolateral plasma membrane], transmembrane transporter activity
References, PMID: 8383921, 23545524
Followed by: step 16

16. Apical transport of Cipro to extracellular space
Ciprofloxacin (Cipro) is secreted by proximal tubular cells, which is inhibited by probenecid, an inhibitor of both ATP-binding cassette (ABC) drug efflux transporters and organic anion transporters (OAT) (Jaehde et al, 1995). It is unknown which transport protein is responsible for renal Cipro secretion (reviewed by Alvarez et al, 2008). Cipro inhibits drug transport by SLC47A1 but is not transported itself (Tanihara et al, 2007). Tubular drug transport is extensively reviewed in Ivanyuk et al, 2017.
Inputs: Cipro [cytosol]
Outputs: Cipro [extracellular region]
References, PMID: 17509534, 7586947, 18200507, 28210973

17. SLC22A8 transports Cipro into renal cell
Because of its high renal clearance, ciprofloxacin (Cipro) is probably not reabsorbed by renal tubular cells. In addition to glomerular secretion, Cipro is also secreted contraluminally by tubular cells (reviewed by Sörgel & Kinzig, 1993). The organic anion transporter SLC22A8 (hOAT3) is highly expressed in kidney and brain (Motohashi et al, 2002). Cipro interacts with SLC22A8. In mice, it inhibits mOAT3-mediated transport of estrone-3-sulfate competitively (VanWert et al, 2008; reviewed in Burckhardt, 2012).
Inputs: Cipro [extracellular region]
Outputs: Cipro [cytosol]
Enzyme or catalyst: SLC22A8 [basolateral plasma membrane], transmembrane transporter activity
References, PMID: 22841915, 11912245, 18381565, 8383921

Genes (5): ABCG2, ALB, SLC22A1, SLC22A8, SLCO1A2

These steps make up the pathway: Ciprofloxacin ADME
Reactome R-HSA-9793528

Parent pathway: Drug ADME

Ciprofloxacin (Cipro) is a widely used broad spectrum bacterial antibiotic. Due to its association with disabling and potentially persistent adverse reactions and current high levels of resistance its use is now recommended in patients who have no alternative treatment option for respiratory and urinary tract infections, skin and soft tissue infections, bone and joint infections, infectious diarrhea, typhoid fever and gonorrhea with susceptible strains. Adverse reactions include tendinitis, tendon rupture, peripheral neuropathy, and CNS effects. The usual dosages are 250 mg and 500 mg (FDA, 2016; Bayer Inc, 2020).
Cipro is highly soluble in aqeuous media below pH 5 and above pH 10. About 60 to 80 percent are taken up by the body. The main absorption site of ciprofloxacin is the upper GI tract, up to the jejunum (Harder et al, 1990; summarized in Olivera et al, 2011). In the context of the Biopharmaceutics Classification System (BCS) Cipro is "not highly soluble", and "not highly permeable". It is classified as BCS class 2, 3, and 4, and uptake and efflux transporters have a big effect on its absorption and excretion. BCS class 4 drugs are primarily excreted unchanged via the biliary or renal routes (Wu and Benet, 2005).
Very high concentrations of Cipro with respect to plasma concentrations are seen in kidney and gall bladder; high concentrations are also found in liver, prostatic tissue, and lung. The main excretion routes for unchanged Cipro are renal (about 65% of plasma amount) and intestinal (about 10%) (Rohwedder et al, 1990; Viell et al, 1992; reviewed by Sörgel, 1989). The intestinal figure includes excretion through epithelial GI cells, and through hepatic cells and the bile duct. The rest of plasma Cipro (10 to 20%) is metabolised, with the major species recovered from urine being oxociprofloxacin and, in faeces, sulfociprofloxacin. Both account for about five per cent each of total excretion (reviewed by Campoli-Richards et al, 1988).
References, PMID: 20602455, 2369809, 3292209, 15771225, 2549606, 2390430, 1293050